A KEGG ortholog group

Pathways
Cytokine-cytokine receptor interaction (map04060)
JAK-STAT signaling pathway (map04630)

Functional classification
KEGG Orthology (KO) > Brite Hierarchies > Protein families: signaling and cellular processes > Cytokine receptors
Cytokine receptors > Interleukin receptor families > IL10/28 receptor family

This ortholog is interferon lambda receptor 1.
KEGG ortholog K05140
Symbol: IFNLR1, IL28RA

Genes in model organisms
Homo sapiens (human): IFNLR1
Mus musculus (house mouse): Ifnlr1
Rattus norvegicus (rat): Ifnlr1

References
Dumoutier L et al. Cloning of a new type II cytokine receptor activating signal transducer and activator of transcription (STAT)1, STAT2 and STAT3. Biochem J 370:391-6 (2003) doi:10.1042/BJ20021935
Donnelly RP and Kotenko SV. Interferon-lambda: a new addition to an old family. J Interferon Cytokine Res 30:555-64 (2010) doi:10.1089/jir.2010.0078
